An enzyme

Reaction:
* beta-D-glucose + O2 = D-glucono-1,5-lactone + H2O2

Reactions in KEGG:
* beta-D-Glucose + Oxygen <=> D-Glucono-1,5-lactone + Hydrogen peroxide (R01522)

Substrates:
* beta-D-glucose; O2

Products:
* D-glucono-1,5-lactone; H2O2

Pathways:
* Pentose phosphate pathway (map00030)
* Metabolic pathways (map01100)
* Microbial metabolism in diverse environments (map01120)

The enzyme described above: glucose oxidase
EC 1.1.3.4
Class: Oxidoreductases > Acting on the CH-OH group of donors > With oxygen as acceptor
Systematic name: beta-D-glucose:oxygen 1-oxidoreductase
Also called: glucose oxyhydrase; corylophyline; penatin; glucose aerodehydrogenase; microcid; beta-D-glucose oxidase; D-glucose oxidase; D-glucose-1-oxidase; beta-D-glucose:quinone oxidoreductase; glucose oxyhydrase; deoxin-1; GOD

Comment:
* A flavoprotein (FAD).

Orthologs:
* glucose oxidase (GOX, K28748)

History:
* EC 1.1.3.4 created 1961

References:
* Bentley R. Glucose oxidase. In: Boyer PD, Lardy H, Myrback K (eds). The Enzymes. 2nd ed. Vol. 7. New York: Academic Press; 1963. p. 567-586.
* Coulthard CE et al. Notatin: an anti-bacterial glucose-aerodehydrogenase from Penicillium notatum Westling and Penicillium resticulosum sp. nov. Biochem J 39:24-36 (1945) PMID:16747849
* Keilin D and Hartree EF. Properties of glucose oxidase (notatin): Addendum. Sedimentation and diffusion of glucose oxidase (notatin). Biochem J 42:221-9 (1948) PMID:16748271
* KEILIN D and HARTREE EF. Specificity of glucose oxidase (notatin). Biochem J 50:331-41 (1952) PMID:14915954
